Reaction: 2-oxoglutarate (MNXM1368744) + Protein histidine (MNXM3704) + O2 (MNXM735438) = CO2 (MNXM13) + [Protein]-(3S)-3-hydroxy-L-histidine (MNXM1562531) + succinate (MNXM25)
Mass and charge balanced.
Compounds:
- 2-oxoglutarate (MNXM1368744; chebi:16810), C5H4O5, charge -2, SMILES O=C([O-])CCC(=O)C(=O)[O-]
- Protein histidine (MNXM3704; keggC:C00615), C7H8N4O2*2, charge 0, SMILES [*]NC(=O)[C@H](CC1=CNC=N1)NC([*])=O
- O2 (MNXM735438; chebi:15379), O2, charge 0, SMILES O=O
- CO2 (MNXM13; chebi:16526), CO2, charge 0, SMILES O=C=O
- [Protein]-(3S)-3-hydroxy-L-histidine (MNXM1562531; keggC:C22519), C7H8N4O3*2, charge 0, SMILES [*]NC(=O)[C@@H](NC([*])=O)[C@H](O)C1=CNC=N1
- succinate (MNXM25; chebi:30031), C4H4O4, charge -2, SMILES O=C([O-])CCC(=O)[O-]

The same reaction in each source database:
- KEGG: Protein histidine + 2-Oxoglutarate + Oxygen <=> [Protein]-(3S)-3-hydroxy-L-histidine + Succinate + CO2

Names: protein-L-histidine,2-oxoglutarate:oxygen oxidoreductase (3S-hydroxylating); protein-L-histidine (3S)-3-hydroxylase
EC numbers: 1.14.11.79 (protein-L-histidine (3S)-3-hydroxylase)
Source identifiers: KEGG R13015
MetaNetX MNXR199119
